RuBisCO (Solyc12g062420.1, UniProt K4DG68)

Organism: not recorded

Reactions catalysed
D-ribulose-1,5-bisphosphate + Water + Carbon dioxide => 2 3-Phosphoglyceric acid + 2 Hydrogen Ion